Organism: Streptococcus suis (strain 05ZYH33)

Sub-pathway: UMP from uracil
Step 1 of 1: Uracil phosphoribosyltransferase, gene upp (SSU05_1553), UniProt A4VWM9, EC 2.4.2.9
  UMP + diphosphate = 5-phospho-alpha-D-ribose 1-diphosphate + uracil [RHEA:13017]
  Cofactors: Mg(2+)
  Regulation: Allosterically activated by GTP.
  Function: Catalyzes the conversion of uracil and 5-phospho-alpha-D-ribose 1-diphosphate (PRPP) to UMP and diphosphate.
  Evidence for the pathway: by sequence model

Pathway: UMP biosynthesis via salvage pathway (pyrimidine metabolism) in Streptococcus suis (strain 05ZYH33).
